Olfr1217 (MGI:MGI:3031051)
GO-CAM causal activity model. Organism: Mus musculus.

Annotated activities:
- Or4c112 acts causally upstream of or within G protein-coupled receptor signaling pathway [sequence alignment: PMID 14611657]
- Or4c112 acts causally upstream of or within sensory perception of smell [sequence alignment: PMID 14611657]
- Or4c112 has olfactory receptor activity [sequence alignment: PMID 14611657]
Other statements:
- Or4c112 (located in membrane) [sequence alignment: PMID 14611657]